RPS6KB1/2 (RPS6KB1/2 ribosomal protein S6 kinases)
Signalling relations curated in SPIKE. Organism: Homo sapiens.
The kinase activity of this protein leads to an increase in protein synthesis and cell proliferation.

- Family with members: RPS6KB1, RPS6KB2